Organism: Homo sapiens
Cofactors: 4 Zinc
EC: 1.1.1.1
Copies in the complex: 2

Reactions catalysed:
Aldophosphamide => Alcophosphamide

Enzyme or complex: Alcohol dehydrogenase 1C (ADH1C, UniProt P00326)